Regulon: IscR regulon
Species: Methylibium petroleiphilum PM1
Database: RegPrecise 3
Biological process: Iron-sulfur cluster biogenesis
Effector: Iron-sulfur cluster redox state
Regulator family: Rrf2
Regulator locus tag: Mpe_A2263
Regulog: IscR - Comamonadaceae
Regulator type: Transcription factor
Regulation mode: activator (repressor)
Size: 7 genes in 1 operons
Method: comparative genomics reconstruction; positions are relative to the first gene's start codon

Regulated operons:
Operon iscR-iscS-iscU-iscA-hscB-hscA-fdx
  Site: ATAATTGAGCTATTCAGTCGGGATT at -98 (score 5.1)
  iscR (Mpe_A2263): Iron-sulfur cluster regulator IscR
  iscS (Mpe_A2262): Cysteine desulfurase (EC 2.8.1.7), IscS subfamily
  iscU (Mpe_A2261): Iron-sulfur cluster assembly scaffold protein IscU
  iscA (Mpe_A2260): Iron binding protein IscA for iron-sulfur cluster assembly
  hscB (Mpe_A2259): Chaperone protein HscB
  hscA (Mpe_A2258): Chaperone protein HscA
  fdx (Mpe_A2257): ferredoxin, 2Fe-2S type, ISC system
